Caption: Comparison of overall expression profiles across all samples. (A) Results of the principal component analyses (PCA) of gene expressions in DETA/NO and vehicle-treated cancer cells are shown. Each color represents one cell line (both vehicle-treated control and DETA/NO-treated samples were the same color). Blue: AN3CA, Turquoise: KLE, Magenta: Ishikawa, Green: HEC-1B. The PCA plot shows each DETA/NO-treated cell line forms its own cluster and is clearly separated from its matching control sample clusters. (B) Ingenuity Pathway Analysis (IPA). The top and common canonical networks identified among fours cell lines (AN3CA, KLE, Ishikawa, and HEC-1B). The pink color indicates upregulation and a light green color indicates downregulation of that particular gene.
Paper: Nitric Oxide Donor DETA/NO Inhibits the Growth of Endometrial Cancer Cells by Upregulating the Expression of RASSF1 and CDKN1A. Sana Waheed, et al. Molecules. 2019 Oct;24(20):3722. PMC6832369, F6
Pathway figure: Comparison of overall expression profiles across all samples
